Source: MiMeDB, the Microbial Metabolites Database

Reactions (main precursor => main product):
Adenosine 3',5'-diphosphate => Adenosine monophosphate; enzyme: 5'-3' exoribonuclease; found in 4 microbes, among them Salmonella enterica, Haemophilus influenzae, Escherichia coli, Chromobacterium violaceum; source RHEA
Guanosine 3',5'-bis(diphosphate) => Guanosine monophosphate; enzyme: 5'-3' exoribonuclease; found in 4 microbes; source RHEA
Cytidine 3',5'-phosphate => Cytidine monophosphate; enzyme: 5'-3' exoribonuclease; found in 4 microbes, among them Salmonella enterica, Haemophilus influenzae, Escherichia coli, Chromobacterium violaceum; source RHEA
Uridine 3',5'-phosphate => Uridine 5'-monophosphate; enzyme: 5'-3' exoribonuclease; found in 4 microbes, among them Salmonella enterica, Haemophilus influenzae, Escherichia coli, Chromobacterium violaceum; source RHEA

Reaction type: 5S, 16S and 23S rRNA 5'-end maturation; Dephosphorylation